# ywtF

Organism: Bacillus subtilis 168
Source: DBTBS 4.1

Genes
Genes Synonyms Direction Genome position Function COG ID
ywtF
+ 3694239..3695207 COG1316K

Operon evidence: Genome analysis
Reference: Presecan E, et al. (1997), Genbank Z92954

Promoters

No Data

Terminator

Terminator sequence Absolute position Position from stop codon Free energy [kcal/mol] Downstream of
ATGAACGGGATGGCGATTACGCCATCCCGTTTTACATATTTCCT
     >>>>>>>>>>    <<<<<<<<<<
3695212..3695235
5..28
-21.1
ywtF
